A KEGG ortholog group

[Functional classification]
* KEGG Orthology (KO) > Brite Hierarchies > Protein families: genetic information processing > Membrane trafficking
* Membrane trafficking > Exocytosis > Calcium ion-dependent exocytosis > DOC-2 proteins

This ortholog is double C2-like domain-containing protein beta.
KEGG ortholog K19917
Symbol: DOC2B

[Genes in model organisms]
* Homo sapiens (human): DOC2B
* Mus musculus (house mouse): Doc2b
* Rattus norvegicus (rat): Doc2b
* Danio rerio (zebrafish): doc2g

[References]
* Orita S et al. Physical and functional interactions of Doc2 and Munc13 in Ca2+-dependent exocytotic machinery. J Biol Chem 272:16081-4 (1997) PMID:9195900
